Amitriptyline
Mus musculus, Comparative Toxicogenomics Database, MeSH D000639

Amitriptyline results in increased activity of protein:
- Ache (PMID 29614332)

Interactions in context:
- ABCB1A protein affects the transport of Amitriptyline (PMID 12082591)
- ABCB1A protein results in increased transport of Amitriptyline (PMID 10700657)
- ABCB1A protein results in increased transport of Amitriptyline metabolite (PMID 10700657)
- Amitriptyline inhibits the reaction [7-ketocholesterol affects the localization of CASP1 protein] (PMID 28633109)
- Amitriptyline inhibits the reaction [7-ketocholesterol results in increased activity of CASP1 protein] (PMID 28633109)
- Amitriptyline inhibits the reaction [Cholesterol analog affects the localization of CASP1 protein] (PMID 28633109)
- Amitriptyline inhibits the reaction [Cholesterol analog results in increased activity of CASP1 protein] (PMID 28633109)
- CHRNB2 protein results in increased susceptibility to Amitriptyline (PMID 21905669)
- Amitriptyline inhibits the reaction [7-ketocholesterol affects the localization of CYBB protein] (PMID 28633109)
- Amitriptyline inhibits the reaction [7-ketocholesterol analog affects the localization of CYBB protein] (PMID 28633109)
- Amitriptyline inhibits the reaction [Homocysteine results in increased expression of DES protein] (PMID 23024785)
- Amitriptyline inhibits the reaction [7-ketocholesterol results in increased expression of IL1B protein] (PMID 28633109)
- Amitriptyline inhibits the reaction [Cholesterol analog results in increased expression of IL1B protein] (PMID 28633109)
- Amitriptyline inhibits the reaction [7-ketocholesterol affects the localization of NLRP3 protein] (PMID 28633109)
- Amitriptyline inhibits the reaction [Cholesterol analog affects the localization of NLRP3 protein] (PMID 28633109)
- Amitriptyline inhibits the reaction [Homocysteine results in decreased expression of NPHS2 protein] (PMID 23024785)
- NR3C1 protein affects the susceptibility to Amitriptyline (PMID 11226678)
- Amitriptyline inhibits the reaction [7-ketocholesterol affects the localization of PYCARD protein] (PMID 28633109)
- Amitriptyline inhibits the reaction [Cholesterol analog affects the localization of PYCARD protein] (PMID 28633109)
- Amitriptyline results in decreased expression of and results in decreased activity of SMPD1 protein (PMID 23770692)
- [Amitriptyline results in decreased expression of and results in decreased activity of SMPD1 protein] which results in decreased abundance of Ceramides (PMID 23770692)
- SMPD1 protein results in increased susceptibility to Amitriptyline (PMID 23770692)
- Amitriptyline inhibits the reaction [Homocysteine results in decreased secretion of VEGFA protein] (PMID 23024785)

Effects on cell and tissue processes:
- Amitriptyline inhibits the reaction [ASAH1 protein affects cell death], in Hippocampus (PMID 23770692)
- Amitriptyline results in decreased cell population proliferation, in Skin, Cell Line, Tumor (PMID 14567288)
- Amitriptyline inhibits the reaction [ASAH1 protein affects neurogenesis], in Hippocampus (PMID 23770692)
- Amitriptyline inhibits the reaction [Corticosterone promotes the reaction [ASAH1 protein affects neurogenesis]], in Hippocampus (PMID 23770692)
- Amitriptyline inhibits the reaction [Corticosterone results in decreased neurogenesis], in Hippocampus (PMID 23770692)
- Amitriptyline inhibits the reaction [RV 538 results in decreased neurogenesis], in Hippocampus (PMID 23770692)
- Amitriptyline inhibits the reaction [SMPD1 protein results in decreased neurogenesis], in Hippocampus (PMID 23770692)
- Amitriptyline results in increased neurogenesis, in Hippocampus (PMID 23770692)
- SMPD1 protein affects the reaction [Amitriptyline inhibits the reaction [RV 538 results in decreased neurogenesis]], in Hippocampus (PMID 23770692)
- Amitriptyline inhibits the reaction [Corticosterone results in increased neuron death], in Hippocampus (PMID 23770692)
- Amitriptyline inhibits the reaction [SMPD1 protein results in increased neuron death], in Hippocampus (PMID 23770692)
- Amitriptyline results in decreased neuron death, in Hippocampus (PMID 23770692)
- Amitriptyline inhibits the reaction [ASAH1 protein affects neuron maturation], in Hippocampus (PMID 23770692)
- Amitriptyline inhibits the reaction [Corticosterone promotes the reaction [ASAH1 protein affects neuron maturation]], in Hippocampus (PMID 23770692)
- Amitriptyline inhibits the reaction [Corticosterone results in decreased neuron maturation], in Hippocampus (PMID 23770692)
- Amitriptyline inhibits the reaction [RV 538 results in decreased neuron maturation], in Hippocampus (PMID 23770692)
- Amitriptyline inhibits the reaction [SMPD1 protein results in decreased neuron maturation], in Hippocampus (PMID 23770692)
- Amitriptyline results in increased neuron maturation, in Hippocampus (PMID 23770692)
- SMPD1 protein affects the reaction [Amitriptyline inhibits the reaction [RV 538 results in decreased neuron maturation]], in Hippocampus (PMID 23770692)
- Amitriptyline inhibits the reaction [7-ketocholesterol results in increased NLRP3 inflammasome complex assembly], in Carotid Arteries, Endothelial Cells, Cells, Cultured (PMID 28633109)
- Amitriptyline inhibits the reaction [Cholesterol analog results in increased NLRP3 inflammasome complex assembly], in Carotid Arteries, Endothelial Cells, Cells, Cultured (PMID 28633109)
- Amitriptyline inhibits the reaction [7-ketocholesterol results in increased positive regulation of membrane permeability], in Carotid Arteries, Endothelial Cells, Cells, Cultured (PMID 28633109)
- Amitriptyline inhibits the reaction [Cholesterol analog results in increased positive regulation of membrane permeability], in Carotid Arteries, Endothelial Cells, Cells, Cultured (PMID 28633109)
- Amitriptyline inhibits the reaction [7-ketocholesterol results in increased protein localization], in Carotid Arteries, Endothelial Cells, Cells, Cultured (PMID 28633109)
- Amitriptyline inhibits the reaction [Cholesterol analog results in increased protein localization], in Carotid Arteries, Endothelial Cells, Cells, Cultured (PMID 28633109)
